MNXR202058: reaction in the MetaNetX namespace

Reaction: tRNA(Lys) (MNXM1091290) + L-serine (MNXM737787) = L-seryl-tRNA(Lys) (MNXM1563387) + H2O (WATER)
Not balanced or not checked.
Compounds:
- tRNA(Lys) (MNXM1091290; rheaG:9697)
- L-serine (MNXM737787; chebi:33384), C3H7NO3, charge 0, SMILES [NH3+][C@@H](CO)C(=O)[O-]
- L-seryl-tRNA(Lys) (MNXM1563387; rheaG:18345)
- H2O (WATER; mnx:WATER), H2O, charge 0, SMILES [H]O[H]

The same reaction in each source database:
- Rhea 74215: L-seryl-tRNA(Lys) + H2O = tRNA(Lys) + L-serine
